Category: M28B
Organism: Homo sapiens
Source: UniProt family, subfamily

Members (7):
- FOLH1, FOLH1B, NAALAD2, NAALADL1, NAALADL2, TFR2, TFRC